ZNF483: pathway-derived functional interactions
Reactome functional interaction network. Organism: Homo sapiens.

ZNF483 is acted on by [expression control] EP300, NRF1.